Porphyrin metabolism (KEGG pathway; reactions matched in BKMS-react) (part 1 of 2)

- chlorophyllase (EC 3.1.1.14) [Arabidopsis thaliana CLH1, CLH2]: chlorophyll + H2O = phytol + chlorophyllide
   note: natural substrates
   ids: KEGG R05618; MetaCyc CHLOROPHYLLASE-RXN,RXN-7738; SABIO-RK 12703,5216; BRENDA BR10645,BS363953
- precorrin-6A reductase (EC 1.3.1.54): precorrin-6B + NADP+ = precorrin-6A + NADPH + H+
   note: natural substrates
   ids: KEGG R05150; MetaCyc 1.3.1.54-RXN; BRENDA BR1202
- precorrin-6B C5,15-methyltransferase (decarboxylating) (EC 2.1.1.132): 2 S-adenosyl-L-methionine + precorrin-6B = 2 S-adenosyl-L-homocysteine + precorrin-8X + CO2
   note: natural substrates
   ids: KEGG R05149; MetaCyc 2.1.1.132-RXN; BRENDA BR1455
- precorrin-2 C20-methyltransferase (EC 2.1.1.130): S-adenosyl-L-methionine + precorrin-2 = S-adenosyl-L-homocysteine + precorrin-3A + H+
   note: natural substrates
   ids: KEGG R03948; MetaCyc 2.1.1.130-RXN; BRENDA BR1453
- precorrin-3B C17-methyltransferase (EC 2.1.1.131): S-adenosyl-L-methionine + precorrin-3B = S-adenosyl-L-homocysteine + precorrin-4
   note: natural substrates
   ids: KEGG R05180; MetaCyc 2.1.1.131-RXN; BRENDA BR1454
- magnesium protoporphyrin IX methyltransferase (EC 2.1.1.11) [Arabidopsis thaliana CHLM]: S-adenosyl-L-methionine + magnesium protoporphyrin IX = S-adenosyl-L-homocysteine + magnesium protoporphyrin IX 13-methyl ester
   note: natural substrates
   ids: KEGG R04237; MetaCyc RXN-MG-PROTOPORPHYRIN-METHYLESTER-SYN; SABIO-RK 3947; BRENDA BR43869
- precorrin-6A synthase (deacetylating) (EC 2.1.1.152): S-adenosyl-L-methionine + precorrin-5 + H2O = S-adenosyl-L-homocysteine + precorrin-6A + acetate
   note: natural substrates
   ids: KEGG R05219; MetaCyc R322-RXN; BRENDA BR47993
- cobalt-factor II C20-methyltransferase (EC 2.1.1.151): S-adenosyl-L-methionine + cobalt-factor II = S-adenosyl-L-homocysteine + cobalt-factor III
   note: natural substrates, protein
   ids: KEGG R05808; MetaCyc 2.1.1.151-RXN; BRENDA BR47994
- coproporphyrinogen dehydrogenase (EC 1.3.98.3) [Escherichia coli K-12 hemN]: coproporphyrinogen III + 2 S-adenosyl-L-methionine = protoporphyrinogen IX + 2 CO2 + 2 L-methionine + 2 5'-deoxyadenosine
   note: natural substrates
   ids: KEGG R06895; MetaCyc HEMN-RXN; BRENDA BR48612
- cobalt-precorrin-5B (C1)-methyltransferase (EC 2.1.1.195): cobalt-precorrin-5B + S-adenosyl-L-methionine = cobalt-precorrin-6A + S-adenosyl-L-homocysteine
   note: natural substrates
   ids: KEGG R07773; MetaCyc RXN-8764; BRENDA BR49385
- cobalt-precorrin-6B (C15)-methyltransferase [decarboxylating] (EC 2.1.1.196): cobalt-precorrin-6B + S-adenosyl-L-methionine + H+ = cobalt-precorrin-7 + S-adenosyl-L-homocysteine + CO2
   note: The enzyme from Pseudomonas denitrificans has S-adenosyl-L- methionine-dependent methyltransferase and decarboxylase activities.; natural substrates
   ids: KEGG R07774; MetaCyc RXN-8766; BRENDA BR49386
- cobalt-precorrin-4 methyltransferase (EC 2.1.1.271): Cobalt-precorrin 4 + S-Adenosyl-L-methionine <=> Cobalt-precorrin 5A + S-Adenosyl-L-homocysteine
   note: natural substrates
   ids: KEGG R05810; MetaCyc RXN-8762; BRENDA BR50534
- cobalt-precorrin-7 (C5)-methyltransferase (EC 2.1.1.289): cobalt-precorrin-7 + S-adenosyl-L-methionine = cobalt-precorrin-8 + S-adenosyl-L-homocysteine
   note: natural substrates
   ids: KEGG R07775; MetaCyc RXN-8767; BRENDA BR50788
- uroporphyrinogen-III C-methyltransferase (EC 2.1.1.107) [Saccharomyces cerevisiae S288C MET1; Escherichia coli K-12 cysG; Arabidopsis thaliana UPM1; Bacillus subtilis subsp. subtilis str. 168 nasF, sumT]: 2 S-adenosyl-L-methionine + uroporphyrinogen III = 2 S-adenosyl-L-homocysteine + precorrin-2
   note: multifunctional enzyme: siroheme synthase: uroporphyrinogen III methyltransferase (R03194+R03947+R02864)   subsequently R03947   two-step reaction (R07237+R07238); natural substrates
   ids: KEGG R03194; MetaCyc RXN-13403; SABIO-RK 3023; BRENDA BR51020
- anaerobic magnesium-protoporphyrin IX monomethyl ester cyclase (EC 1.21.98.3); no enzyme assigned: magnesium-protoporphyrin IX 13-monomethyl ester + S-adenosyl-L-methionine + H2O = 131-hydroxy-magnesium-protoporphyrin IX 13-monomethyl ester + 5'-deoxyadenosine + L-methionine
   note: subsequently R06269+R06270; natural substrates
   ids: KEGG R06268; MetaCyc RXN-8797; BRENDA BR51845
- no enzyme assigned; anaerobic magnesium-protoporphyrin IX monomethyl ester cyclase (EC 1.21.98.3): 131-hydroxy-magnesium-protoporphyrin IX 13-monomethyl ester + S-adenosyl-L-methionine = 131-oxo-magnesium-protoporphyrin IX 13-monomethyl ester + 5'-deoxyadenosine + L-methionine
   note: following after R06268, subsequently R06270; natural substrates
   ids: KEGG R06269; MetaCyc RXN-8798; BRENDA BR51846
- anaerobic magnesium-protoporphyrin IX monomethyl ester cyclase (EC 1.21.98.3); no enzyme assigned: 131-oxo-magnesium-protoporphyrin IX 13-monomethyl ester + S-adenosyl-L-methionine = 3,8-divinyl protochlorophyllide a + 5'-deoxyadenosine + L-methionine
   note: following after R06268+R06269; natural substrates
   ids: KEGG R06270; MetaCyc RXN-8799; BRENDA BR51847
- precorrin-4 C11-methyltransferase (EC 2.1.1.133); cobalt-precorrin-4 methyltransferase (EC 2.1.1.271): S-adenosyl-L-methionine + precorrin-4 = S-adenosyl-L-homocysteine + precorrin-5
   note: natural substrates
   ids: KEGG R05181; MetaCyc 2.1.1.133-RXN; BRENDA BR6348
- bacteriochlorophyllide d C-20 methyltransferase (EC 2.1.1.333): S-adenosyl-L-methionine + a bacteriochlorophyllide d = S-adenosyl-L-homocysteine + a bacteriochlorophyllide c
   note: natural substrates
   ids: KEGG R09063; BRENDA BR51854
- glutamate-1-semialdehyde 2,1-aminomutase (EC 5.4.3.8) [Escherichia coli K-12 hemL; Arabidopsis thaliana GSA1, GSA2; Bacillus subtilis subsp. subtilis str. 168 gsaB, hemL]: L-glutamate 1-semialdehyde = 5-aminolevulinate
   note: multi-step reaction   intermediate [(S)-4,5-diaminopentanoate]; natural substrates, multi-step reaction
   ids: KEGG R02272; MetaCyc GSAAMINOTRANS-RXN; BRENDA BR32
- glutamyl-tRNA reductase (EC 1.2.1.70) [Escherichia coli K-12 hemA; Arabidopsis thaliana HEMA1, HEMA2, HEMA3; Bacillus subtilis subsp. subtilis str. 168 hemA]: L-glutamate 1-semialdehyde + NADP+ + tRNAGlu = L-glutamyl-tRNAGlu + NADPH + H+
   note: natural substrates
   ids: KEGG R04109; SABIO-RK 9145; BRENDA BR48497
- protoporphyrin ferrochelatase (EC 4.98.1.1) [Homo sapiens FECH; Mus musculus Fech; Saccharomyces cerevisiae S288C HEM15; Escherichia coli K-12 efeB, hemH; Arabidopsis thaliana FC1, FC2; Bacillus subtilis subsp. subtilis str. 168 efeB]; protoporphyrin ferrochelatase (EC 4.99.1.1); coproporphyrin ferrochelatase (EC 4.99.1.9) [Bacillus subtilis subsp. subtilis str. 168 cpfC]: protoheme + 2 H+ = protoporphyrin + Fe2+
   note: natural substrates
   ids: KEGG R00310; MetaCyc PROTOHEMEFERROCHELAT-RXN; SABIO-RK 802; BRENDA BR3454
- heme oxygenase (biliverdin-producing) (EC 1.14.14.18) [Homo sapiens HMOX1, HMOX2; Mus musculus Hmox1, Hmox2; Arabidopsis thaliana HO1, HO3, HO4; Bacillus subtilis subsp. subtilis str. 168 hmoA, hmoB]; heme oxygenase (biliverdin-IX-beta and delta-forming) (EC 1.14.99.58): protoheme + 3 [reduced NADPH-hemoprotein reductase] + 3 O2 = biliverdin + Fe2+ + CO + 3 [oxidized NADPH-hemoprotein reductase] + 3 H2O
   note: multi-step reaction; natural substrates, multi-step reaction, generic, protein
   ids: KEGG R00311; BRENDA BR40384
- bilirubin oxidase (EC 1.3.3.5) [Bacillus subtilis subsp. subtilis str. 168 cotA]; laccase (EC 1.10.3.2) [Arabidopsis thaliana LAC10, LAC11, LAC12, LAC13, LAC14, TT10, LAC16, LAC17, LAC1, LAC2, LAC3, IRX12; Bacillus subtilis subsp. subtilis str. 168 cotA]: 2 bilirubin + O2 = 2 biliverdin + 2 H2O
   note: natural substrates
   ids: KEGG R02394; MetaCyc BILIRUBIN-OXIDASE-RXN; SABIO-RK 2335; BRENDA BR36841
- biliverdin reductase (EC 1.3.1.24) [Homo sapiens BLVRA; Mus musculus Blvra]: bilirubin + NADP+ = biliverdin + NADPH + H+
   note: NAD+ (see R02391); natural substrates
   ids: KEGG R02393; MetaCyc BILIVERDIN-REDUCTASE-RXN; SABIO-RK 2334; BRENDA BR40361,BS396611
- biliverdin reductase (EC 1.3.1.24) [Homo sapiens BLVRA; Mus musculus Blvra]: bilirubin + NAD+ = biliverdin + NADH + H+
   note: NADP+ (see R02393); natural substrates
   ids: KEGG R02391; MetaCyc BILIVERDIN-REDUCTASE-RXN_WOP; SABIO-RK 2333; BRENDA BR40361_WOP,BS396611_WOP
- glucuronosyltransferase (EC 2.4.1.17) [Homo sapiens UGT1A10, UGT1A1, UGT1A3, UGT1A4, UGT1A5, UGT1A6, UGT1A7, UGT1A8, UGT1A9, UGT2A1, UGT2A2, UGT2A3; Mus musculus Ugt1a1, Ugt1a2, Ugt1a6, Ugt1a7, Ugt1a9, Ugt2a1, Ugt2a2, Ugt2a3, Ugt2b17; Arabidopsis thaliana IPUT1]: 2 UDP-glucuronate + Bilirubin <=> 2 UDP + Bilirubin beta-diglucuronide
   note: natural substrates
   ids: KEGG R02389; SABIO-RK 2332
- phycoerythrobilin:ferredoxin oxidoreductase (EC 1.3.7.3): (3Z)-phycoerythrobilin + oxidized ferredoxin = 15,16-dihydrobiliverdin + reduced ferredoxin + 2 H+
   note: natural substrates, generic, protein
   ids: KEGG R05819; MetaCyc 1.3.7.3-RXN; BRENDA BR40343
- phycocyanobilin:ferredoxin oxidoreductase (EC 1.3.7.5): (3Z)-phycocyanobilin + 4 oxidized ferredoxin = biliverdin IXalpha + 4 reduced ferredoxin
   note: natural substrates, generic, protein
   ids: KEGG R05817; MetaCyc 1.3.7.5-RXN; BRENDA BR40356
- phytochromobilin:ferredoxin oxidoreductase (EC 1.3.7.4) [Arabidopsis thaliana HY2]: (3Z)-phytochromobilin + oxidized ferredoxin = biliverdin IXalpha + reduced ferredoxin + 2 H+
   note: natural substrates, generic, protein
   ids: KEGG R03678; MetaCyc 1.3.7.4-RXN; BRENDA BR40357
- 15,16-dihydrobiliverdin:ferredoxin oxidoreductase (EC 1.3.7.2); phycoerythrobilin synthase (EC 1.3.7.6): 15,16-dihydrobiliverdin + oxidized ferredoxin = biliverdin IXalpha + reduced ferredoxin + 2 H+
   note: natural substrates, generic, protein
   ids: KEGG R05818; MetaCyc 1.3.7.2-RXN; BRENDA BR40359
- chlorophyllide a reductase (EC 1.3.7.15); ferredoxin:protochlorophyllide reductase (ATP-dependent) (EC 1.3.7.7): chlorophyllide a + oxidized ferredoxin + 2 ADP + 2 phosphate = protochlorophyllide a + reduced ferredoxin + 2 ATP + 2 H2O
   note: natural substrates, generic, protein
   ids: KEGG R06282; MetaCyc RXN-11902; BRENDA BR49410,BS436550
- 7-hydroxymethyl chlorophyll a reductase (EC 1.17.7.2) [Arabidopsis thaliana HCAR]: chlorophyll a + H2O + 2 oxidized ferredoxin = 71-hydroxychlorophyll a + 2 reduced ferredoxin + 2 H+
   note: natural substrates, generic, protein
   ids: KEGG R09071; MetaCyc RXN-7679; BRENDA BR49827
- no enzyme assigned: (3Z)-Phycocyanobilin <=> (3Z)-Phycoerythrobilin
   note: multi-step reaction; natural substrates, multi-step reaction
   ids: KEGG R04978
- no enzyme assigned: (3Z)-Phycocyanobilin + Acceptor <=> (3Z)-Phytochromobilin + Reduced acceptor + 2 H+
   note: natural substrates, generic
   ids: KEGG R05040
- ferroxidase (EC 1.16.3.1) [Homo sapiens CP, FXN, FTH1, FTMT, HEPH, HEPHL1; Mus musculus Cp, Fxn, Fth1, Ftmt, Heph, Hephl1; Saccharomyces cerevisiae S288C FET3, YFH1; Escherichia coli K-12 bfr; Arabidopsis thaliana FH, FER1, FER2, FER3, FER4]; manganese oxidase (EC 1.16.3.3); cuproxidase (EC 1.16.3.4) [Homo sapiens CP; Mus musculus Cp; Saccharomyces cerevisiae S288C FET3; Escherichia coli K-12 cueO]: 4 Fe(II) + 4 H+ + O2 = 4 Fe(III) + 2 H2O
   note: natural substrates
   ids: KEGG R00078; MetaCyc RXN0-1483; SABIO-RK 665; BRENDA BR40373
- diferric-transferrin reductase (EC 1.16.1.2): transferrin[Fe(II)]2 + NAD+ + H+ = transferrin[Fe(III)]2 + NADH
   note: subsequently R04124 (releasing iron(2+)[CPD:C14818]); natural substrates, generic
   ids: KEGG R04123; MetaCyc DIFFERIC-TRANSFERRIN-REDUCTASE-RXN; BRENDA BR40511
- no enzyme assigned: Transferrin[Fe(II)]2 <=> Apotransferrin + 2 Fe2+
   note: following after R04123, subsequently importing iron(2+)[CPD:C14818]; natural substrates
   ids: KEGG R04124
- 5-aminolevulinate synthase (EC 2.3.1.37) [Homo sapiens ALAS2, ALAS1; Mus musculus Alas2, Alas1; Saccharomyces cerevisiae S288C HEM1]: succinyl-CoA + glycine = 5-aminolevulinate + CoA + CO2
   note: natural substrates
   ids: KEGG R00830; MetaCyc 5-AMINOLEVULINIC-ACID-SYNTHASE-RXN; BRENDA BR44037
- nicotinate-nucleotide-dimethylbenzimidazole phosphoribosyltransferase (EC 2.4.2.21) [Escherichia coli K-12 cobT]; nicotinate D-ribonucleotide:phenol phospho-D-ribosyltransferase (EC 2.4.2.55): beta-nicotinate D-ribonucleotide + 5,6-dimethylbenzimidazole = nicotinate + alpha-ribazole 5'-phosphate + H+
   note: natural substrates
   ids: KEGG R04148; MetaCyc DMBPPRIBOSYLTRANS-RXN; SABIO-RK 3868; BRENDA BR44272
- chlorophyll synthase (EC 2.5.1.62) [Arabidopsis thaliana CHLG]: chlorophyllide a + phytyl diphosphate = chlorophyll a + diphosphate
   note: natural substrates
   ids: KEGG R06284; MetaCyc RXN1F-66; BRENDA BR47669
- chlorophyll synthase (EC 2.5.1.62) [Arabidopsis thaliana CHLG]: Chlorophyllide b + Phytyl diphosphate <=> Chlorophyll b + Diphosphate
   note: natural substrates
   ids: KEGG R09067; MetaCyc RXN-7674
- no enzyme assigned: Phytyl diphosphate + Chlorophyllide <=> Bacteriopheophytin + Magnesium cation + Diphosphate
   note: multi-step reaction; natural substrates, multi-step reaction
   ids: KEGG R04795
- (R)-3-amino-2-methylpropionate-pyruvate transaminase (EC 2.6.1.40) [Homo sapiens AGXT2; Mus musculus Agxt2]; aminolevulinate transaminase (EC 2.6.1.43): 5-aminolevulinate + pyruvate = 4,5-dioxopentanoate + L-alanine
   note: natural substrates
   ids: KEGG R02271; MetaCyc AMINOLEVULINATE-AMINOTRANSFERASE-RXN; BRENDA BR47692
- adenosylcobinamide-GDP ribazoletransferase (EC 2.7.8.26) [Escherichia coli K-12 cobS]: adenosylcobinamide-GDP + alpha-ribazole = GMP + adenosylcobalamin
   note: natural substrates
   ids: KEGG R05223; MetaCyc COBALAMINSYN-RXN; SABIO-RK 4834; BRENDA BR47998
- threonine-phosphate decarboxylase (EC 4.1.1.81): L-threonine O-3-phosphate = (R)-1-aminopropan-2-yl phosphate + CO2
   note: natural substrates
   ids: KEGG R06530; MetaCyc 4.1.1.81-RXN; BRENDA BR48003
- sirohydrochlorin cobaltochelatase (EC 4.99.1.3); sirohydrochlorin ferrochelatase (EC 4.99.1.4) [Saccharomyces cerevisiae S288C MET8; Escherichia coli K-12 cysG; Arabidopsis thaliana SIRB; Bacillus subtilis subsp. subtilis str. 168 sirB]: cobalt-sirohydrochlorin + 2 H+ = sirohydrochlorin + Co2+
   note: natural substrates
   ids: KEGG R05807; MetaCyc 4.99.1.3-RXN; BRENDA BR48008
- sirohydrochlorin cobaltochelatase (EC 4.99.1.3); sirohydrochlorin ferrochelatase (EC 4.99.1.4) [Saccharomyces cerevisiae S288C MET8; Escherichia coli K-12 cysG; Arabidopsis thaliana SIRB; Bacillus subtilis subsp. subtilis str. 168 sirB]; precorrin-2 dehydrogenase (EC 1.3.1.76) [Saccharomyces cerevisiae S288C MET8; Escherichia coli K-12 cysG; Bacillus subtilis subsp. subtilis str. 168 sirC]: siroheme + 2 H+ = sirohydrochlorin + Fe2+
   note: multifunctional enzyme: siroheme synthase: sirohydrochlorin ferrochelatase (R03194+R03947+R02864)   following after R03947; natural substrates
   ids: KEGG R02864; MetaCyc SIROHEME-FERROCHELAT-RXN; BRENDA BR48009
- adenosylcobyric acid synthase (glutamine-hydrolysing) (EC 6.3.5.10): 4 ATP + adenosylcobyrinic acid a,c-diamide + 4 L-glutamine + 4 H2O = 4 ADP + 4 phosphate + adenosylcobyric acid + 4 L-glutamate
   note: multi-step reaction; natural substrates, multi-step reaction
   ids: KEGG R05225; MetaCyc R345-RXN; BRENDA BR48011
- cobyrinate a,c-diamide synthase (EC 6.3.5.11); hydrogenobyrinic acid a,c-diamide synthase (glutamine-hydrolysing) (EC 6.3.5.9): 2 ATP + hydrogenobyrinic acid + 2 L-glutamine + 2 H2O = 2 ADP + 2 phosphate + hydrogenobyrinic acid a,c-diamide + 2 L-glutamate
   note: multi-step reaction; natural substrates, multi-step reaction
   ids: KEGG R05224; MetaCyc R341-RXN; SABIO-RK 4835; BRENDA BR48014
- cobyrinate a,c-diamide synthase (EC 6.3.5.11); hydrogenobyrinic acid a,c-diamide synthase (glutamine-hydrolysing) (EC 6.3.5.9); no enzyme assigned: 2 ATP + cobyrinate + 2 L-glutamine + 2 H2O = 2 ADP + 2 phosphate + cobyrinate a,c-diamide + 2 L-glutamate
   note: two-step reaction (see R09598+R09599); natural substrates
   ids: KEGG R05815; MetaCyc RXN-8769; SABIO-RK 6681; BRENDA BR49510
- adenosylcobinamide-phosphate synthase (EC 6.3.1.10): Adenosyl cobyrinate hexaamide + D-1-Aminopropan-2-ol O-phosphate + ATP <=> Adenosyl cobinamide phosphate + ADP + Orthophosphate
   note: natural substrates
   ids: KEGG R06529; MetaCyc RXN-6261; BRENDA BR48012
- red chlorophyll catabolite reductase (EC 1.3.7.12) [Arabidopsis thaliana RCCR]: primary fluorescent chlorophyll catabolite + 2 oxidized ferredoxin [iron-sulfur] cluster = red chlorophyll catabolite + 2 reduced ferredoxin [iron-sulfur] cluster + 2 H+
   note: natural substrates, generic, protein
   ids: KEGG R09032; MetaCyc RXN-7741; BRENDA BR48852
- cobalt-precorrin-6A reductase (EC 1.3.1.106): cobalt-precorrin-6B + NAD+ = cobalt-precorrin-6A + NADH + H+
   note: natural substrates
   ids: KEGG R05812; MetaCyc RXN-8765; BRENDA BR50935
- cobalt-precorrin 5A hydrolase (EC 3.7.1.12): cobalt-precorrin-5A + H2O = cobalt-precorrin-5B + acetaldehyde + 2 H+
   note: natural substrates
   ids: KEGG R07772; MetaCyc RXN-8763; BRENDA BR49393
- L-threonine kinase (EC 2.7.1.177): ATP + L-threonine = ADP + O-phospho-L-threonine
   note: L-threonine kinase, pduX; natural substrates
   ids: KEGG R06531; MetaCyc RXN-8626; SABIO-RK 15510; BRENDA BR50002
- heme o synthase (EC 2.5.1.141) [Homo sapiens COX10; Mus musculus Cox10; Saccharomyces cerevisiae S288C COX10; Escherichia coli K-12 cyoE; Arabidopsis thaliana COX10; Bacillus subtilis subsp. subtilis str. 168 ctaB1, ctaB2]: (2E,6E)-farnesyl diphosphate + protoheme IX + H2O = diphosphate + ferroheme o
   note: natural substrates
   ids: KEGG R07411; MetaCyc HEMEOSYN-RXN; BRENDA BR51122
- bacteriochlorophyllide a dehydrogenase (EC 1.1.1.396): 3-deacetyl-3-(1-hydroxyethyl)bacteriochlorophyllide a + NAD+ = bacteriochlorophyllide a + NADH + H+
   note: natural substrates
   ids: KEGG R09055; MetaCyc RXN-8787; BRENDA BR51634
- chlorophyllide a reductase (EC 1.3.7.15): 3-deacetyl-3-(1-hydroxyethyl)bacteriochlorophyllide a + 2 oxidized ferredoxin [iron-sulfur] cluster + ADP + phosphate = 3-devinyl-3-(1-hydroxyethyl)chlorophyllide a + 2 reduced ferredoxin [iron-sulfur] cluster + ATP + H2O + 2 H+
   note: natural substrates, generic, protein
   ids: KEGG R09060; MetaCyc RXN-8786; BRENDA BR51654
- chlorophyllide a 31-hydratase (EC 4.2.1.165); 3-vinyl bacteriochlorophyllide d 31-hydratase (EC 4.2.1.169): 3-deacetyl-3-(1-hydroxyethyl)bacteriochlorophyllide a = 3-deacetyl-3-vinylbacteriochlorophyllide a + H2O
   note: natural substrates
   ids: KEGG R09054; MetaCyc RXN-8793; BRENDA BR51661
- no enzyme assigned; magnesium-protoporphyrin IX monomethyl ester (oxidative) cyclase (EC 1.14.13.81) [Arabidopsis thaliana CRD1]: magnesium-protoporphyrin IX 13-monomethyl ester + NADPH + H+ + O2 = 131-hydroxy-magnesium-protoporphyrin IX 13-monomethyl ester + NADP+ + H2O
   note: first step of three-step reaction (see R10068, R06265+R06266+R06267); natural substrates
   ids: KEGG R06265; MetaCyc RXN-5282; BRENDA BR51936
- adenosylcobinamide kinase (EC 2.7.1.156) [Escherichia coli K-12 cobU]: Adenosyl cobinamide + ATP <=> Adenosyl cobinamide phosphate + ADP
   note: natural substrates
   ids: KEGG R05221; MetaCyc COBINAMIDEKIN-RXN; BRENDA BS359162